protein myomixer
KEGG ortholog K24578
Symbol: MYMX

## Diseases
- Carey-Fineman-Ziter syndrome (H01908)

## Functional classification
- KEGG Orthology (KO) > Not Included in Pathway or Brite > Unclassified: signaling and cellular processes > Signaling proteins

## Genes in model organisms
- Homo sapiens (human): MYMX
- Mus musculus (house mouse): Mymx
- Rattus norvegicus (rat): Mymx

## References
- Chen YM et al. Molecular cloning and functional analysis of ESGP, an embryonic stem cell and germ cell specific protein. Acta Biochim Biophys Sin (Shanghai) 37:789-96 (2005) PMID:16331322
